Pathway figure: Effect of praziquantel on the differential expression of mouse hepatic genes and parasite ATP binding cassette transporter gene family members during Schistosoma mansoni infection
Paper: Effect of praziquantel on the differential expression of mouse hepatic genes and parasite ATP binding cassette transporter gene family members during Schistosoma mansoni infection. Melissa C. Sanchez, et al. PLoS Negl Trop Dis. 2017 Jun;11(6):e0005691. PMC5501684, F5
Automatic matches of the figure's words to Homo sapiens gene names (unchecked): IFNR, CD4, CP, TH, IL18, CD48, IL4, COA1

Caption: Signaling events in the T cell maturation and differentiation pathway at (A) 32, (B) 35, (C) 39 and (D) 46 days in infected PZQ (Sm_PZQ) treated mice. Increasing expression in infected mice relative to uninfected mice is indicated by deeper blue shading. None of the genes indicated were down-regulated. Non-expression and non-differential expression is indicated by a lack of shading.
